Transcription factor: DNMT1 (DNA methyltransferase 1)
Species: Homo sapiens
Database: TRRUST v2
Content: regulatory links found by sentence-based text mining and checked by hand

Activated targets (3):
- MSH2 (mutS homolog 2): PMID 16473673
- TERT (telomerase reverse transcriptase): PMID 19914212
- VEGFA (vascular endothelial growth factor A): PMID 17934516

Repressed targets (14):
- BIRC5 (baculoviral IAP repeat containing 5): PMID 17124180
- BMP2 (bone morphogenetic protein 2): PMID 21551187
- CASP8 (caspase 8): PMID 20398055
- CDH1 (cadherin 1): PMID 18049164, 21846773
- CDKN2A (cyclin dependent kinase inhibitor 2A): PMID 17934516, 17490527
- CXCR4 (C-X-C motif chemokine receptor 4): PMID 19932585
- GAD1 (glutamate decarboxylase 1): PMID 19029285
- IL3 (interleukin 3): PMID 15735013
- IL32 (interleukin 32): PMID 20889550
- MBD2 (methyl-CpG binding domain protein 2): PMID 15618232
- RB1 (RB transcriptional corepressor 1): PMID 17934516
- RELN (reelin): PMID 19029285
- TIMP3 (TIMP metallopeptidase inhibitor 3): PMID 22982189
- TNFRSF10B (TNF receptor superfamily member 10b): PMID 20398055

Targets, direction not stated (14):
- CDKN2B (cyclin dependent kinase inhibitor 2B): PMID 19545050
- SFRP1 (secreted frizzled related protein 1): PMID 23770846, 24374650
- TP53 (tumor protein p53): PMID 24006445
- RGS10 (regulator of G protein signaling 10): PMID 24475290
- RASSF1 (Ras association domain family member 1): PMID 24247422
- KIR2DL3 (killer cell immunoglobulin like receptor, two Ig domains and long cytoplasmic tail 3): PMID 19628706
- SFRP5 (secreted frizzled related protein 5): PMID 24374650
- MGMT (O-6-methylguanine-DNA methyltransferase): PMID 18555750
- EPCAM (epithelial cell adhesion molecule): PMID 20940408
- ESR1 (estrogen receptor 1): PMID 21655924, 23242655
- HDAC1 (histone deacetylase 1): PMID 24475290
- RUNX3 (RUNX family transcription factor 3): PMID 22274925
- BAG1 (BAG cochaperone 1): PMID 18413740
- PROM1 (prominin 1): PMID 20196115
